Ca(2+)(out) + K(+)(out) + 4 Na(+)(in) = Ca(2+)(in) + K(+)(in) + 4 Na(+)(out)
Rhea reaction RHEA:69967

Left side:
- Ca(2+) [calcium(2+)] (outside): CHEBI:29108; formula Ca, charge 2; SMILES [Ca+2]
- K(+) [potassium(1+)] (outside): CHEBI:29103; formula K, charge 1; SMILES [K+]
- 4 x Na(+) [sodium(1+)] (inside): CHEBI:29101; formula Na, charge 1; SMILES [Na+]
Right side:
- Ca(2+) [calcium(2+)] (inside): CHEBI:29108; formula Ca, charge 2; SMILES [Ca+2]
- K(+) [potassium(1+)] (inside): CHEBI:29103; formula K, charge 1; SMILES [K+]
- 4 x Na(+) [sodium(1+)] (outside): CHEBI:29101; formula Na, charge 1; SMILES [Na+]
Reaction SMILES (left to right): [Ca+2].[K+].[Na+].[Na+].[Na+].[Na+]>>[Ca+2].[K+].[Na+].[Na+].[Na+].[Na+]
Status: approved, transport across a membrane, chemically balanced.
Gene Ontology function: GO:0008273 calcium, potassium:sodium antiporter activity
Cross-references: Reactome R-HSA-2514891.2; Reactome R-HSA-425678.3; Reactome R-HSA-5626316.3

Enzymes curated in Swiss-Prot (18 proteins, 7 organisms):
- Homo sapiens (Human): SLC24A1, Sodium/potassium/calcium exchanger 1 (O60721; curator inference; PMID:26631410); SLC24A5, Sodium/potassium/calcium exchanger 5 (Q71RS6; curator inference; PMID:18166528); SLC24A4, Sodium/potassium/calcium exchanger 4 (Q8NFF2; experimental; PMID:12379639, PMID:26631410); SLC24A3, Sodium/potassium/calcium exchanger 3 (Q9HC58; curator inference; PMID:26631410); SLC24A2, Sodium/potassium/calcium exchanger 2 (Q9UI40; experimental; PMID:12525183)
- Bison bison (American bison) (Bos bison): SLC24A1, Sodium/potassium/calcium exchanger 1 (O46383; by similarity)
- Bos taurus (Bovine): SLC24A1, Sodium/potassium/calcium exchanger 1 (Q28139; curator inference; PMID:1582405)
- Danio rerio (Zebrafish) (Brachydanio rerio): slc24a5, Sodium/potassium/calcium exchanger 5 (Q49SH1; by similarity)
- Gallus gallus (Chicken): SLC24A2, Sodium/potassium/calcium exchanger 2 (Q9IAL7; curator inference; PMID:10662833); SLC24A1, Sodium/potassium/calcium exchanger 1 (Q9IAL8; curator inference; PMID:10662833)
- Mus musculus (Mouse): Slc24a2, Sodium/potassium/calcium exchanger 2 (Q8BUN9; by similarity); Slc24a5, Sodium/potassium/calcium exchanger 5 (Q8C261; by similarity); Slc24a4, Sodium/potassium/calcium exchanger 4 (Q8CGQ8; by similarity); Slc24a1, Sodium/potassium/calcium exchanger 1 (Q91WD8; by similarity); Slc24a3, Sodium/potassium/calcium exchanger 3 (Q99PD7; by similarity)
- Rattus norvegicus (Rat): Slc24a2, Sodium/potassium/calcium exchanger 2 (O54701; curator inference; PMID:9461611); Slc24a3, Sodium/potassium/calcium exchanger 3 (Q9EPQ0; by similarity); Slc24a1, Sodium/potassium/calcium exchanger 1 (Q9QZM6; by similarity)

Literature: PMID:11342562, PMID:2537471, PMID:11352736, PMID:2502022
